EMI1 (SGD:S000002920)
Organism: Saccharomyces cerevisiae S288C
Type: Gene Ontology causal activity model

Annotated activities:
- EMI1 has no recorded molecular function [no data found: GO_REF:0000015]
- EMI1 acts in mitochondrion organization [mutant phenotype: PMID 19703468]
Other statements:
- EMI1 has no recorded location [no data found: GO_REF:0000015]